S-adenosylmethionine synthase (metK, b2942, UniProt P0A817); also called AdoMet synthase, MAT, Methionine adenosyltransferase

Organism: Escherichia coli K-12 MG1655
EC: 2.5.1.6
Location: Cytoplasm
General function: Involved in methionine adenosyltransferase activity
Specific function: Catalyzes the formation of S-adenosylmethionine from methionine and ATP. The overall synthetic reaction is composed of two sequential steps, AdoMet formation and the subsequent tripolyphosphate hydrolysis which occurs prior to release of AdoMet from the enzyme. Is essential for growth

Reactions
L-Methionine + Water + Adenosine triphosphate => Phosphate + Pyrophosphate
L-Methionine + Water + Adenosine triphosphate => Phosphate + Pyrophosphate + S-adenosyl-L-methionine

Metabolites
Adenosine triphosphate; Inorganic phosphate; L-Methionine; Phosphate; Pyrophosphate; S-Adenosylmethionine; Se-Adenosylselenomethionine; Triphosphate; Water

Gene Ontology
Function: adenyl nucleotide binding; adenyl ribonucleotide binding; ATP binding; binding; catalytic activity; methionine adenosyltransferase activity; nucleoside binding; purine nucleoside binding; transferase activity; transferase activity, transferring alkyl or aryl (other than methyl) groups
Process: cellular metabolic process; metabolic process; one-carbon metabolic process

References
PMID 9278503, PMID 8723769, PMID 16738553, PMID 6094561, PMID 7629147, PMID 2198270, PMID 7629176, PMID 9753435, PMID 8231813, PMID 8611562, PMID 8550549, PMID 10551856, PMID 10660564, PMID 11952912, PMID 18723842